ADCY4 (Homo sapiens): relations recorded in Comparative Toxicogenomics Database
Pathway Commons computed the links between genes from records about chemicals. Many just mean that two genes share a chemical or a treatment in the cited papers.

ADCY4 has its expression controlled by INS [PMID 28628672].
ADCY4 is affected by 2,2',5,5'-tetrachlorobiphenyl [PMID 36804509]; 2,3,7,8-tetrachlorodibenzodioxine [PMID 19684285, 20959002, 33387578, 34747641]; 3-isobutyl-1-methyl-7H-xanthine [PMID 28628672]; 4,4'-sulfonyldiphenol [PMID 28628672]; CGP 52608 [PMID 28238834]; Delta(9)-tetrahydrocannabinol [PMID 29691375]; N(alpha)-methyl-L-tryptophan [PMID 31054353]; all-trans-retinoic acid [PMID 33167477]; arsenite(3-) [PMID 23974009]; benzo[a]pyrene [PMID 27901495]; bisphenol A [PMID 28628672, 31601247]; bisphenol F [PMID 28628672]; clothianidin [PMID 29044138]; dexamethasone [PMID 28628672]; doxorubicin [PMID 29803840]; indometacin [PMID 28628672]; ozone [PMID 35430440]; silicon dioxide [PMID 25895662]; valproic acid [PMID 29154799].
ADCY4 is in a complex with RORA.